Regulon: ArgR regulon
Species: Eubacterium rectale ATCC 33656
Database: RegPrecise 3
Biological process: Arginine biosynthesis
Effector: Arginine
Regulator family: ArgR
Regulator locus tag: EUBREC_2206
Regulog: ArgR - Clostridia-3
Regulator type: Transcription factor
Regulation mode: repressor (activator)
Size: 7 genes in 3 operons
Method: comparative genomics reconstruction; positions are relative to the first gene's start codon

Regulated operons:
- argC-GNAT-argB-argD. Site: ATGTATAATTATACAT at -68 (score 5.9). Genes: argC (EUBREC_1608): N-acetyl-gamma-glutamyl-phosphate reductase (EC 1.2.1.38); GNAT (EUBREC_1609): Acetyltransferase, GNAT family (EC 2.3.1.-); argB (EUBREC_1610): Acetylglutamate kinase (EC 2.7.2.8); argD (EUBREC_1611): Acetylornithine aminotransferase (EC 2.6.1.11).
- argG. Site: ATGTATAATTATACAT at -155 (score 5.9). Genes: argG (EUBREC_1607): Argininosuccinate synthase (EC 6.3.4.5).
- carA-carB. Sites: ATACATAAATATGCAT at -207 (score 5); ATGCATATTTATGTAA at -197 (score 4.9). Genes: carA (EUBREC_0731): Carbamoyl-phosphate synthase small chain (EC 6.3.5.5); carB (EUBREC_0732): Carbamoyl-phosphate synthase large chain (EC 6.3.5.5).
